G1/S restriction point alterations and deregulations in BCP-ALL
Differentiation resistance through altered retinoblastoma protein function in acute lymphoblastic leukemia: in silico modeling of the deregulations in the G1/S restriction point pathway. Eleftherios Ouzounoglou, et al. BMC Syst Biol. 2016;10:23. PMC4774111, F2

G1/S restriction point alterations and deregulations in BCP-ALL. In contrast with the normal cell cycle pathway (Fig. ), Cyclin D:Cdk4,6 complexes except for hypo-phosphorylating pRb may also lead the protein to an intermediate phosphorylation status (termed “pseudo-hyper-phosphorylated”) which retains the ability to inhibit E2F transcription factors, although its phosphorus content is increased. This version of the protein is believed to have lost differentiation related functions [], therefore its accumulation implies that the cell resides at or beyond the restriction point. Only when Cyclin E:Cdk2 and Cyclin A:Cdk1,2 complexes are activated, could the hypo-phosphorylated and pseudo-hyper-phosphorylated versions of the protein become hyper-phosphorylated and consequently liberate E2F transcription factors. The metabolism-mediated activation of these complexes is believed to exhibit differential time-course among patients due to differences in metabolism rates
